Terpenoid biosynthesis in Aspergillus versicolor

Class: Secondary metabolite biosynthesis

Member: Triacetic acid lactone synthase cle1, gene cle1, UniProt A0A3T0ZHJ0, EC 2.3.1.-
  Cofactors: pantetheine 4'-phosphate
  Function: Non-reducing polyketide synthase; part of the cluster A that mediates the biosynthesis of chevalone E and its oxidized derivatives that possess a unique five-membered lactone ring and can synergistically enhance the cytotoxicity of doxorubicin (DOX) in breast cancer cells (Ref.1). Within the pathway, cle1 takes part to the biosynthesis of the molecular scaffold via the synthesis the alpha-pyrone triacetic acid lactone (TAL) from one molecule of acetyl-CoA and two molecules of malonyl-CoA (Ref.1). The molecular scaffold is commonly biosynthesized by a series of enzymes including the non-reducing polyketide synthase (NR-PKS) cle1 that produces the alpha-pyrone triacetic acid lactone (TAL); The membrane-bound prenyltransferase cle5 that accepts TAL as its substrate to perform a C-3 geranylgeranylation reaction, in which the pathway-dedicated GGPS cle6 is required to provide GGPP, the other substrate of cle5; the FAD-dependent monooxygenase Cle3 that forms an (S)-epoxide ring at the terminal olefin of the geranylgeranyl group; and the terpene cyclase Cle7 that catalyzes the cyclization of the prenyl group that yields the pentacyclic pathway intermediate chevalone E (Ref.1). Chevalone E can derivatize into seven new oxidized analogs by the cytochrome P450 monooxygenases cle2 (acting at C-20) and cle4 (acting at C-11 and C-12) (Ref.1).
  Evidence for the pathway: experimental
Member: Cytochrome P450 monooxygenase cle2, gene cle2, UniProt A0A3T0ZHK9, EC 1.-.-.-
  Cofactors: heme
  Location: Membrane; Single-pass membrane protein
  Function: Cytochrome P450 monooxygenase; part of the cluster A that mediates the biosynthesis of chevalone E and its oxidized derivatives that possess a unique five-membered lactone ring and can synergistically enhance the cytotoxicity of doxorubicin (DOX) in breast cancer cells (Ref.1). Within the pathway, cle2 is involved in hydroxylation of the chavalone E scaffold at position C-20 and contributes with cle4 to the production of seven oxidation derivatives (Ref.1). The molecular scaffold is commonly biosynthesized by a series of enzymes including the non-reducing polyketide synthase (NR-PKS) cle1 that produces the alpha-pyrone triacetic acid lactone (TAL); The membrane-bound prenyltransferase cle5 that accepts TAL as its substrate to perform a C-3 geranylgeranylation reaction, in which the pathway-dedicated GGPS cle6 is required to provide GGPP, the other substrate of cle5; the FAD-dependent monooxygenase Cle3 that forms an (S)-epoxide ring at the terminal olefin of the geranylgeranyl group; and the terpene cyclase Cle7 that catalyzes the cyclization of the prenyl group that yields the pentacyclic pathway intermediate chevalone E (Ref.1). Chevalone E can derivatize into seven new oxidized analogs by the cytochrome P450 monooxygenases cle2 (acting at C-20) and cle4 (acting at C-11 and C-12) (Ref.1).
  Evidence for the pathway: experimental
Member: FAD-dependent monooxygenase cle3, gene cle3, UniProt A0A3T0ZHL2, EC 1.-.-.-
  Cofactors: FAD
  Location: Membrane; Single-pass membrane protein
  Function: FAD-dependent monooxygenase; part of the cluster A that mediates the biosynthesis of chevalone E and its oxidized derivatives that possess a unique five-membered lactone ring and can synergistically enhance the cytotoxicity of doxorubicin (DOX) in breast cancer cells (Ref.1). Within the pathway, cle3 takes part to the biosynthesis of the molecular scaffold by catalyzing the formation of an (S)-epoxide ring at the terminal olefin of the geranylgeranyl group (Ref.1). The molecular scaffold is commonly biosynthesized by a series of enzymes including the non-reducing polyketide synthase (NR-PKS) cle1 that produces the alpha-pyrone triacetic acid lactone (TAL); The membrane-bound prenyltransferase cle5 that accepts TAL as its substrate to perform a C-3 geranylgeranylation reaction, in which the pathway-dedicated GGPS cle6 is required to provide GGPP, the other substrate of cle5; the FAD-dependent monooxygenase Cle3 that forms an (S)-epoxide ring at the terminal olefin of the geranylgeranyl group; and the terpene cyclase Cle7 that catalyzes the cyclization of the prenyl group that yields the pentacyclic pathway intermediate chevalone E (Ref.1). Chevalone E can derivatize into seven new oxidized analogs by the cytochrome P450 monooxygenases cle2 (acting at C-20) and cle4 (acting at C-11 and C-12) (Ref.1).
  Evidence for the pathway: experimental
Member: Cytochrome P450 monooxygenase cle4, gene cle4, UniProt A0A3T0ZHK6, EC 1.-.-.-
  Cofactors: heme
  Location: Membrane; Single-pass membrane protein
  Function: Cytochrome P450 monooxygenase; part of the cluster A that mediates the biosynthesis of chevalone E and its oxidized derivatives that possess a unique five-membered lactone ring and can synergistically enhance the cytotoxicity of doxorubicin (DOX) in breast cancer cells (Ref.1). Within the pathway, cle4 is involved in hydroxylation of the chavalone E scaffold at positions C-11 and C-12 and contributes with cle2 to the production of seven oxidation derivatives (Ref.1). The molecular scaffold is commonly biosynthesized by a series of enzymes including the non-reducing polyketide synthase (NR-PKS) cle1 that produces the alpha-pyrone triacetic acid lactone (TAL); The membrane-bound prenyltransferase cle5 that accepts TAL as its substrate to perform a C-3 geranylgeranylation reaction, in which the pathway-dedicated GGPS cle6 is required to provide GGPP, the other substrate of cle5; the FAD-dependent monooxygenase Cle3 that forms an (S)-epoxide ring at the terminal olefin of the geranylgeranyl group; and the terpene cyclase Cle7 that catalyzes the cyclization of the prenyl group that yields the pentacyclic pathway intermediate chevalone E (Ref.1). Chevalone E can derivatize into seven new oxidized analogs by the cytochrome P450 monooxygenases cle2 (acting at C-20) and cle4 (acting at C-11 and C-12) (Ref.1).
  Evidence for the pathway: experimental
Member: Polyprenyl transferase cle5, gene cle5, UniProt A0A3T0ZHL4, EC 2.5.1.-
  Cofactors: Mg(2+)
  Location: Membrane; Multi-pass membrane protein
  Function: Polyprenyl transferase; part of the cluster A that mediates the biosynthesis of chevalone E and its oxidized derivatives that possess a unique five-membered lactone ring and can synergistically enhance the cytotoxicity of doxorubicin (DOX) in breast cancer cells (Ref.1). Within the pathway, cle5 takes part to the biosynthesis of the molecular scaffold by catalyzing the C-3 geranylgeranylation reaction of triacetic acid lactone (TAL) produced by cle1 (Ref.1). The molecular scaffold is commonly biosynthesized by a series of enzymes including the non-reducing polyketide synthase (NR-PKS) cle1 that produces the alpha-pyrone triacetic acid lactone (TAL); The membrane-bound prenyltransferase cle5 that accepts TAL as its substrate to perform a C-3 geranylgeranylation reaction, in which the pathway-dedicated GGPS cle6 is required to provide GGPP, the other substrate of cle5; the FAD-dependent monooxygenase Cle3 that forms an (S)-epoxide ring at the terminal olefin of the geranylgeranyl group; and the terpene cyclase Cle7 that catalyzes the cyclization of the prenyl group that yields the pentacyclic pathway intermediate chevalone E (Ref.1). Chevalone E can derivatize into seven new oxidized analogs by the cytochrome P450 monooxygenases cle2 (acting at C-20) and cle4 (acting at C-11 and C-12) (Ref.1).
  Evidence for the pathway: experimental
Member: Geranylgeranyl pyrophosphate synthase cle6, gene cle6, UniProt A0A3S5XFG0, EC 2.5.1.-, 2.5.1.1, 2.5.1.29, 2.5.1.10
  isopentenyl diphosphate + dimethylallyl diphosphate = (2E)-geranyl diphosphate + diphosphate [RHEA:22408]
  isopentenyl diphosphate + (2E)-geranyl diphosphate = (2E,6E)-farnesyl diphosphate + diphosphate [RHEA:19361]
  isopentenyl diphosphate + (2E,6E)-farnesyl diphosphate = (2E,6E,10E)-geranylgeranyl diphosphate + diphosphate [RHEA:17653]
  Cofactors: Mg(2+)
  Evidence for the pathway: experimental
Member: Terpene cyclase cle7, gene cle7, UniProt A0A3T0ZHJ5, EC 4.2.3.-
  Location: Membrane; Multi-pass membrane protein
  Function: Non-reducing polyketide synthase; part of the cluster A that mediates the biosynthesis of chevalone E and its oxidized derivatives that possess a unique five-membered lactone ring and can synergistically enhance the cytotoxicity of doxorubicin (DOX) in breast cancer cells (Ref.1). Within the pathway, cle7 takes part to the biosynthesis of the molecular scaffold by catalyzing the cyclization of the prenyl group initiated by protonation and ring-opening of the epoxide to produce the chevalone E intermediate (Ref.1). The molecular scaffold is commonly biosynthesized by a series of enzymes including the non-reducing polyketide synthase (NR-PKS) cle1 that produces the alpha-pyrone triacetic acid lactone (TAL); The membrane-bound prenyltransferase cle5 that accepts TAL as its substrate to perform a C-3 geranylgeranylation reaction, in which the pathway-dedicated GGPS cle6 is required to provide GGPP, the other substrate of cle5; the FAD-dependent monooxygenase Cle3 that forms an (S)-epoxide ring at the terminal olefin of the geranylgeranyl group; and the terpene cyclase Cle7 that catalyzes the cyclization of the prenyl group that yields the pentacyclic pathway intermediate chevalone E (Ref.1). Chevalone E can derivatize into seven new oxidized analogs by the cytochrome P450 monooxygenases cle2 (acting at C-20) and cle4 (acting at C-11 and C-12) (Ref.1).
  Evidence for the pathway: experimental
